Bidirectional crosstalk of the gut-lung axis in ALI/ARDS
Gut microbiota and metabolites in acute lung injury: mechanisms and therapeutic perspectives. Shuyuan Yi, et al. Respir Res. 2026 Jan 24;27(NA). PMC12914935, F1

Bidirectional crosstalk of the gut-lung axis in ALI/ARDS. This overview illustrates the primary pathways (immune, metabolic, neural, barrier) through which the gut and lungs communicate. dashed arrow indicates a process of migration. Gut dysbiosis promotes lung injury via microbial metabolites, bacterial translocation, and immune cell activation. In turn, systemic inflammation and cytokine release impair gut barrier integrity, increasing permeability and fueling a feedback loop of inflammation. Lymphatic transport of immune factors further contributes to lung injury. Thus, maintaining gut microbiota balance is essential for protecting lung function
